Oxprenolol
Rattus norvegicus, Comparative Toxicogenomics Database, MeSH D010096

Effects on cell and tissue processes:
- Oxprenolol results in decreased cell population proliferation, in Tunica Intima (PMID 1974839)
